MIR217 (microRNA 217)
Signalling relations curated in SPIKE. Organism: Homo sapiens.

Downstream: MIR217 inhibits (-) NR4A2. Luciferase activity assay [Tsai 2010, PMID 19885849]
Downstream: MIR217 inhibits (-) IRS1. Western blot [La Rocca 2009, PMID 19502786]